Curated chemical-gene interactions, Comparative Toxicogenomics Database
Organism: Rattus norvegicus

Effects on cell and tissue processes:
- the compound inhibits the reaction [Amitrole promotes the reaction [Glyoxal results in increased positive regulation of cell death]], in Hepatocytes, Cells, Cultured (PMID 25446858)
- the compound inhibits the reaction [Amitrole promotes the reaction [Pyruvaldehyde results in increased positive regulation of cell death]], in Hepatocytes, Cells, Cultured (PMID 25446858)
- the compound inhibits the reaction [Disulfiram promotes the reaction [Glyoxal results in increased positive regulation of cell death]], in Hepatocytes, Cells, Cultured (PMID 25446858)
- the compound inhibits the reaction [Glutathione deficiency promotes the reaction [Glyoxal results in increased positive regulation of cell death]], in Hepatocytes, Cells, Cultured (PMID 25446858)
- the compound inhibits the reaction [Glutathione deficiency promotes the reaction [Pyruvaldehyde results in increased positive regulation of cell death]], in Hepatocytes, Cells, Cultured (PMID 25446858)
- the compound inhibits the reaction [Glyoxal results in increased positive regulation of cell death], in Hepatocytes, Cells, Cultured (PMID 25446858)
- the compound inhibits the reaction [Hydrogen Peroxide promotes the reaction [Glyoxal results in increased positive regulation of cell death]], in Hepatocytes, Cells, Cultured (PMID 25446858)
- the compound inhibits the reaction [Hydrogen Peroxide promotes the reaction [Pyruvaldehyde results in increased positive regulation of cell death]], in Hepatocytes, Cells, Cultured (PMID 25446858)
- the compound inhibits the reaction [Pyruvaldehyde results in increased positive regulation of cell death], in Hepatocytes, Cells, Cultured (PMID 25446858)
- the compound inhibits the reaction [Amitrole promotes the reaction [Glyoxal results in decreased positive regulation of mitochondrial membrane potential]], in Hepatocytes, Cells, Cultured (PMID 25446858)
- the compound inhibits the reaction [Amitrole promotes the reaction [Pyruvaldehyde results in decreased positive regulation of mitochondrial membrane potential]], in Hepatocytes, Cells, Cultured (PMID 25446858)
- the compound inhibits the reaction [Disulfiram promotes the reaction [Glyoxal results in decreased positive regulation of mitochondrial membrane potential]], in Hepatocytes, Cells, Cultured (PMID 25446858)
- the compound inhibits the reaction [Glutathione deficiency promotes the reaction [Glyoxal results in decreased positive regulation of mitochondrial membrane potential]], in Hepatocytes, Cells, Cultured (PMID 25446858)
- the compound inhibits the reaction [Glutathione deficiency promotes the reaction [Pyruvaldehyde results in decreased positive regulation of mitochondrial membrane potential]], in Hepatocytes, Cells, Cultured (PMID 25446858)
- the compound inhibits the reaction [Glyoxal results in decreased positive regulation of mitochondrial membrane potential], in Hepatocytes, Cells, Cultured (PMID 25446858)
- the compound inhibits the reaction [Hydrogen Peroxide promotes the reaction [Glyoxal results in decreased positive regulation of mitochondrial membrane potential]], in Hepatocytes, Cells, Cultured (PMID 25446858)
- the compound inhibits the reaction [Hydrogen Peroxide promotes the reaction [Pyruvaldehyde results in decreased positive regulation of mitochondrial membrane potential]], in Hepatocytes, Cells, Cultured (PMID 25446858)
- the compound inhibits the reaction [Pyruvaldehyde results in decreased positive regulation of mitochondrial membrane potential], in Hepatocytes, Cells, Cultured (PMID 25446858)
- the compound inhibits the reaction [Amitrole promotes the reaction [Glyoxal results in increased positive regulation of reactive oxygen species biosynthetic process]], in Hepatocytes, Cells, Cultured (PMID 25446858)
- the compound inhibits the reaction [Amitrole promotes the reaction [Pyruvaldehyde results in increased positive regulation of reactive oxygen species biosynthetic process]], in Hepatocytes, Cells, Cultured (PMID 25446858)
- the compound inhibits the reaction [Disulfiram promotes the reaction [Glyoxal results in increased positive regulation of reactive oxygen species biosynthetic process]], in Hepatocytes, Cells, Cultured (PMID 25446858)
- the compound inhibits the reaction [Glutathione deficiency promotes the reaction [Glyoxal results in increased positive regulation of reactive oxygen species biosynthetic process]], in Hepatocytes, Cells, Cultured (PMID 25446858)
- the compound inhibits the reaction [Glutathione deficiency promotes the reaction [Pyruvaldehyde results in increased positive regulation of reactive oxygen species biosynthetic process]], in Hepatocytes, Cells, Cultured (PMID 25446858)
- the compound inhibits the reaction [Glyoxal results in increased positive regulation of reactive oxygen species biosynthetic process], in Hepatocytes, Cells, Cultured (PMID 25446858)
- the compound inhibits the reaction [Hydrogen Peroxide promotes the reaction [Glyoxal results in increased positive regulation of reactive oxygen species biosynthetic process]], in Hepatocytes, Cells, Cultured (PMID 25446858)
- the compound inhibits the reaction [Hydrogen Peroxide promotes the reaction [Pyruvaldehyde results in increased positive regulation of reactive oxygen species biosynthetic process]], in Hepatocytes, Cells, Cultured (PMID 25446858)
- the compound inhibits the reaction [Pyruvaldehyde results in increased positive regulation of reactive oxygen species biosynthetic process], in Hepatocytes, Cells, Cultured (PMID 25446858)

Compound: ferulaldehyde (MeSH C000591725)
